Metabolic Engineering for Advanced Biofuels Production from Escherichia coli
Metabolic Engineering for Advanced Biofuels Production from Escherichia coli. Shota Atsumi, et al. Curr Opin Biotechnol. ;19(5):414-419. PMC2673505, F2

The engineered n-butanol production pathway consists of six enzymatic steps from acetyl-CoA. AtoB, acetyl-CoA acetyltransferase; Thl, acetoacetyl-CoA thiolase; Hbd, 3-hydroxybutyryl-CoA dehydrogenase; Crt, crotonase; Bcd, butyryl-CoA dehydrogenase; Etf, electron transfer flavoprotein; AdhE2, aldehyde/alcohol dehydrogenase.
